Causal activity model. Organism: Homo sapiens.

1. thyrotropin-releasing hormone activity, enabled by TRH [PMID 2126343]
   input: TSHR [PMID 2126343]
   occurs in: extracellular region [PMID 11297590]
   part of: adenylate cyclase-activating G protein-coupled receptor signaling pathway [PMID 35940204]
   directly positively regulates (+) step 2 (TSHR G protein-coupled receptor activity) [PMID 2126343]

2. G protein-coupled receptor activity, enabled by TSHR [PMID 35940205]
   input: GNAS [PMID 35940205]
   occurs in: plasma membrane [PMID 11847099]
   part of: adenylate cyclase-activating G protein-coupled receptor signaling pathway [PMID 12045258]
   directly positively regulates (+) step 3 (GNAS G protein activity) [PMID 35940205]

3. G protein activity, enabled by GNAS [PMID 10200251]
   occurs in: cytoplasmic side of plasma membrane [PMID 12135370]
   part of: adenylate cyclase-activating G protein-coupled receptor signaling pathway [PMID 10200251]

Gene products: GNAS, TRH, TSHR

Model: TSHR-mediated signaling via G-alpha-s ("stimulatory", activating adenylate cyclase) following activation by TSH (Human).